benzo(f)quinoline
Homo sapiens, Comparative Toxicogenomics Database, MeSH C039108

Benzo(f)quinoline results in increased activity of protein:
- CFTR, KCNN4 (PMID 15921678)

Benzo(f)quinoline analog binds to protein:
- DRD2, DRD3 (PMID 19053758)

Benzo(f)quinoline analog results in increased activity of protein:
- KCNN4 (PMID 15921678)

Interactions in context:
- benzo(f)quinoline binds to and results in increased activity of AHR protein (PMID 28186253)
